# ECM
Type: stimulus
Organism: Homo sapiens
Identifier: SIGNOR-ST20

Curated causal relations that act on it:
- MMP1 (Interstitial collagenase) down-regulates ECM (stimulus) (indirect).
  Evidence (PMID 17318226): Historically, MMPs were thought to function mainly as enzymes that degrade structural components of the ECM.
- MMP10 (Stromelysin-2) down-regulates ECM (stimulus) (indirect).
  Evidence (PMID 17318226): Historically, MMPs were thought to function mainly as enzymes that degrade structural components of the ECM.
- MMP11 (Stromelysin-3) down-regulates ECM (stimulus) (indirect).
  Evidence (PMID 17318226): Historically, MMPs were thought to function mainly as enzymes that degrade structural components of the ECM.
- MMP12 (Macrophage metalloelastase) down-regulates ECM (stimulus) (indirect).
  Evidence (PMID 17318226): Historically, MMPs were thought to function mainly as enzymes that degrade structural components of the ECM.
- MMP13 (Collagenase 3) down-regulates ECM (stimulus) (indirect).
  Evidence (PMID 17318226): Historically, MMPs were thought to function mainly as enzymes that degrade structural components of the ECM.
- MMP14 (Matrix metalloproteinase-14) down-regulates ECM (stimulus) (indirect).
  Evidence (PMID 17318226): Historically, MMPs were thought to function mainly as enzymes that degrade structural components of the ECM.
- MMP15 (Matrix metalloproteinase-15) down-regulates ECM (stimulus) (indirect).
  Evidence (PMID 17318226): Historically, MMPs were thought to function mainly as enzymes that degrade structural components of the ECM.
- MMP16 (Matrix metalloproteinase-16) down-regulates ECM (stimulus) (indirect).
  Evidence (PMID 17318226): Historically, MMPs were thought to function mainly as enzymes that degrade structural components of the ECM.
- MMP17 (Matrix metalloproteinase-17) down-regulates ECM (stimulus) (indirect).
  Evidence (PMID 17318226): Historically, MMPs were thought to function mainly as enzymes that degrade structural components of the ECM.
- MMP19 (Matrix metalloproteinase-19) down-regulates ECM (stimulus) (indirect).
  Evidence (PMID 17318226): Historically, MMPs were thought to function mainly as enzymes that degrade structural components of the ECM.
- MMP2 (72 kDa type IV collagenase) down-regulates ECM (stimulus) (indirect).
  Evidence (PMID 17318226): Historically, MMPs were thought to function mainly as enzymes that degrade structural components of the ECM.
- MMP20 (Matrix metalloproteinase-20) down-regulates ECM (stimulus) (indirect).
  Evidence (PMID 17318226): Historically, MMPs were thought to function mainly as enzymes that degrade structural components of the ECM.
- MMP21 (Matrix metalloproteinase-21) down-regulates ECM (stimulus) (indirect).
  Evidence (PMID 17318226): Historically, MMPs were thought to function mainly as enzymes that degrade structural components of the ECM.
- MMP23B (Matrix metalloproteinase-23) down-regulates ECM (stimulus) (indirect).
  Evidence (PMID 17318226): Historically, MMPs were thought to function mainly as enzymes that degrade structural components of the ECM.
- MMP24 (Matrix metalloproteinase-24) down-regulates ECM (stimulus) (indirect).
  Evidence (PMID 17318226): Historically, MMPs were thought to function mainly as enzymes that degrade structural components of the ECM.
- MMP25 (Matrix metalloproteinase-25) down-regulates ECM (stimulus) (indirect).
  Evidence (PMID 17318226): Historically, MMPs were thought to function mainly as enzymes that degrade structural components of the ECM.
- MMP26 (Matrix metalloproteinase-26) down-regulates ECM (stimulus) (indirect).
  Evidence (PMID 17318226): Historically, MMPs were thought to function mainly as enzymes that degrade structural components of the ECM.
- MMP27 (Matrix metalloproteinase-27) down-regulates ECM (stimulus) (indirect).
  Evidence (PMID 17318226): Historically, MMPs were thought to function mainly as enzymes that degrade structural components of the ECM.
- MMP28 (Matrix metalloproteinase-28) down-regulates ECM (stimulus) (indirect).
  Evidence (PMID 17318226): Historically, MMPs were thought to function mainly as enzymes that degrade structural components of the ECM.
- MMP3 (Stromelysin-1) down-regulates ECM (stimulus) (indirect).
  Evidence (PMID 17318226): Historically, MMPs were thought to function mainly as enzymes that degrade structural components of the ECM.
- MMP7 (Matrilysin) down-regulates ECM (stimulus) (indirect).
  Evidence (PMID 17318226): Historically, MMPs were thought to function mainly as enzymes that degrade structural components of the ECM.
- MMP8 (Neutrophil collagenase) down-regulates ECM (stimulus) (indirect).
  Evidence (PMID 17318226): Historically, MMPs were thought to function mainly as enzymes that degrade structural components of the ECM.
- MMP9 (Matrix metalloproteinase-9) down-regulates ECM (stimulus) (indirect).
  Evidence (PMID 17318226): Historically, MMPs were thought to function mainly as enzymes that degrade structural components of the ECM.